isocitrate dehydrogenase (NADP(+)) 1
Class: enzyme
Family: Citrate metabolism; Isocitrate dehydrogenases
Genes: human IDH1; mouse Idh1; rat Idh1

Ligands:
1. Approved drug: ivosidenib (inhibitor, inhibition, selective; human)
2. Approved drug: olutasidenib (inhibitor, inhibition; pIC50 6.0-7.0; human)
3. Approved drug: vorasidenib (inhibitor, inhibition; human; PMID 32071674)
4. AGI-5198 (inhibitor, inhibition; pKi 4.9; human)
5. LY3410738 (inhibitor, inhibition; pIC50 7.0; human)
6. LY3410738 (inhibitor, inhibition; pIC50 8.2; human)
7. safusidenib (inhibitor, inhibition; pIC50 6.9; human; PMID 31727689)